Organism: Homo sapiens

Regulation collected from pathway and interaction resources:
- CCL25 (C-C motif chemokine 25) activates [this gene product] [CellCall, CellChatDB, CellPhoneDB, CellTalkDB, DIP, DLRP, EMBRACE, Fantom5, Guide2Pharma, HPMR, HPRD, ICELLNET, KEGG, Kirouac2010, Ramilowski2015, SIGNOR, STRING, Wang, connectomeDB2020, iTALK, scConnect; PMID 10229797, 10498628, 11159507, 10699158, 22633458]
- CCL13 (C-C motif chemokine 13) activates [this gene product] [CellCall, CellTalkDB, Fantom5, STRING, Wang, iTALK; PMID 32196115]
- Signalling regulators without a cited paper, each activates [this gene product]: CCL1, CCL11, CCL14, CCL15, CCL16, CCL17, CCL18, CCL19, CCL2, CCL20, CCL21, CCL22, CCL23, CCL24, CCL26, CCL27, CCL28, CCL3, CCL3L1, CCL4, CCL4L1, CCL5, CCL7, CCL8, CX3CL1, CXCL1, CXCL10, CXCL11, CXCL12, CXCL13, CXCL14, CXCL16, CXCL2, CXCL3, CXCL5, CXCL6, CXCL8, CXCL9, GRK1, GRK2, GRK3, GRK4, GRK5, GRK6, GRK7, PF4, PF4V1, PPBP, XCL1, XCL2 [Wang]
- Signalling regulators without a cited paper, each acts on [this gene product]: TNFSF15 [Kirouac2010]
- RARA (Retinoic acid receptor alpha) induces transcription of [this gene product] [ExTRI, NTNU.Curated; PMID 21148038, 23460729, 23814022]
- FOXP3 (Forkhead box protein P3) regulates transcription of [this gene product] [HTRIdb; PMID 20554955]

Intercellular roles and location: cell surface, extracellular, intracellular, plasma membrane, plasma membrane transmembrane, receptor, transmembrane

Target: CCR9
Identifier: P51686
Protein name: C-C chemokine receptor type 9